# AMG-337
Type: synthetic organic

Targets:
CYP3A4 [CYP3A4] (inhibitor, inhibition; pIC50 4.3; human; PMID 19819693)
MET proto-oncogene, receptor tyrosine kinase [MET] (inhibitor, inhibition, selective; pIC50 8.3; human; PMID 19819693)